Increase, Early Life Stage Mortality
Key event 947, AOP-Wiki

Level of organisation: Individual
Component: process embryonic lethality (MP:0008762), action increased
Component: process mortality (D009026), action increased
Upstream events: Activation, AhR; Altered, Cardiovascular development/function; Facial cartilage structures are reduced in size and morphologically distorted; Increase, Hemopericardium
Taxa (evidence): Vertebrates (high)
Life stages: Embryo (high), Foetal (high), Development (high)
Sex: Unspecific (high)

Part of:
- Aryl hydrocarbon receptor activation leading to early life stage mortality, via increased COX-2 (AOP 21, as key event)
- Aryl hydrocarbon receptor activation leading to early life stage mortality, via reduced VEGF (AOP 150, as adverse outcome)
- Aryl hydrocarbon receptor activation leading to early life stage mortality via sox9 repression induced impeded craniofacial development (AOP 455, as adverse outcome)
- Aryl hydrocarbon receptor activation leading to early life stage mortality via sox9 repression induced cardiovascular toxicity (AOP 456, as adverse outcome)
- Peroxisome proliferator-activated receptor alpha activation leading to early life stage mortality via reduced adenosine triphosphate (AOP 612, as adverse outcome)
- Peroxisome proliferator-activated receptor alpha activation leading to early life stage mortality via increased reactive oxygen species production (AOP 613, as adverse outcome)
- Peroxisome proliferator-activated receptor alpha activation leading to early life stage mortality via reduced vascular endothelial growth factor (AOP 614, as adverse outcome)

How it works:
Increased early life stage mortality refers to an increase in the number of individuals dying in an experimental replicate group or in a population over a specific period of time.
In Birds:
Early life stage mortality occurs at any stage in development prior to birth/hatch and is considered embryolethal.
In Fishes:
Early Life Stage Mortality refers to death prior to yolk sac adsorption and swim-up.

How it is measured or detected:
In birds it may be identified as failure to hatch or lack of movement within the egg when candled; heartbeat monitors are available for identifying viable avian and reptillian eggs (ex. Avitronic's Buddy monitor). In mammals, stillborn or mummified offspring, or an increased rate of resorptions early in pregnancy are all considered embryolethal, and can be detected using ultra-high frequency ultrasound (30-70 MHz; a.k.a. ultrasound biomicroscopy) (Flores et al. 2014). In fishes, mortality is typically measured by observation. Lack of any heart beat, gill movement, and body movement are typical signs of death used in the evaluation of mortality.

Taxonomic applicability:
All members of the subphylum vertebrata are susceptible to early life stage death (Weinstein 1999).

References:
1. Flores, L.E., Hildebrandt, T.B., Kuhl, A.A., and Drews, B. (2014) Early detection and staging of spontaneous embryo resorption by ultrasound biomicroscopy in murine pregnancy. Reproductive Biology and Endocrinology 12(38). DOI: 10.1186/1477-7827-12-38
2. Weinstein, B. M. (1999). What guides early embryonic blood vessel formation? Dev. Dyn. 215(1), 2-11.
Doering, J.A.; Giesy, J.P.; Wiseman S.; Hecker, M. (2013). Predicting the sensivity of fishes to dioxin-like compounds: possible role of the aryl hydrocarbon receptor (AhR) ligand binding domain. Environmental Science and Pollution Research. 20 (3), 1219-1224.